dcn (ZFIN:ZDB-GENE-010102-1)
Organism: Danio rerio
Type: Gene Ontology causal activity model

Annotated activities:
- dcn acts causally upstream of or within convergent extension involved in axis elongation [mutant phenotype: PMID 19211552]
- dcn acts causally upstream of or within chondroitin sulfate proteoglycan metabolic process [direct assay: PMID 19211552]
- dcn acts causally upstream of or within cartilage development [mutant phenotype: PMID 19211552]